Reactions and enzymes of one metabolic pathway
1. Acetone cyanhydrin = Cyanide + acetone
   enzyme: aliphatic (R)-hydroxynitrile lyase (EC 4.1.2.46); (S)-hydroxynitrile lyase (EC 4.1.2.47)
   note: natural substrates
   ids: KEGG R01553; MetaCyc ACETONE-CYANHYDRIN-LYASE-RXN; SABIO-RK 1710; BRENDA BS1762
2. linustatin + H2O = linamarin + D-glucose
   enzyme: beta-glucosidase (EC 3.2.1.21) [Homo sapiens GBA3; Escherichia coli K-12 bglX; Arabidopsis thaliana BGLU1, BGLU2, BGLU3, BGLU4, BGLU5, BGLU6, BGLU7, BGLU8, BGLU9, BGLU10, BGLU11, BGLU12]
   note: natural substrates
   ids: MetaCyc RXN-13602; BRENDA BS423802
3. linustatin + H2O = 2-hydroxy-2-methylpropanenitrile + gentiobiose
   enzyme:  (EC 3.2.1)
   note: natural substrates
   ids: MetaCyc RXN-13646
4. linamarin + H2O = D-glucose + acetone cyanohydrin
   enzyme: amygdalin beta-glucosidase (EC 3.2.1.117); beta-glucosidase (EC 3.2.1.21) [Homo sapiens GBA3; Escherichia coli K-12 bglX; Arabidopsis thaliana BGLU1, BGLU2, BGLU3, BGLU4, BGLU5, BGLU6, BGLU7, BGLU8, BGLU9, BGLU10, BGLU11, BGLU12]
   note: natural substrates
   ids: MetaCyc RXN-5341; BRENDA BS361131
Gene names in square brackets are Swiss-Prot proteins with that EC number.

Pathway: linustatin bioactivation (MetaCyc pathway; reactions matched in BKMS-react)